Reaction: glycine (MNXM29) + S-Substituted-L-Cysteines (MNXM681270) = CPD-6262 (MNXM726750) + H2O (WATER)
Not balanced or not checked.
Compounds:
- glycine (MNXM29; chebi:57305), C2H5NO2, charge 0, SMILES [NH3+]CC(=O)[O-]
- S-Substituted-L-Cysteines (MNXM681270; seedM:cpd28141), C3H6NO2S*, charge 0, SMILES [*]SC[C@H]([NH3+])C(=O)[O-]
- CPD-6262 (MNXM726750; seedM:cpd24628), C5H9N2O3S*, charge 0, SMILES [*]SC[C@H]([NH3+])C(=O)NCC(=O)[O-]
- H2O (WATER; mnx:WATER), H2O, charge 0, SMILES [H]O[H]

The same reaction in each source database:
- ModelSEED: H2O + CPD-6262 = Glycine + S-Substituted-L-Cysteines

Names: RXN-6642.c; RXN-6642.d; membrane alanyl aminopeptidase
EC numbers: 3.4.11.2 (membrane alanyl aminopeptidase)
Source identifiers: ModelSEED rxn24184, ModelSEED rxn38408
MetaNetX MNXR176918
